# Imisopasem manganese (USAN/INN)
KEGG drug D06607

## Properties
* Formula: C21H35N5. Mn. 2Cl
* Exact mass: 482.1650
* Mol weight: 483.38

## Efficacy
* Analgesic, Anti-inflammatory

## Comment
* Relief of pain and inflammation
* Superoxide dismutase mimetic

## Cross-references
* CAS: 218791-21-0
* PubChem: 47208258
* ChEBI: 232553
* LigandBox: D06607
